TRIM22 (tripartite motif containing 22)
Signalling relations curated in SPIKE. Organism: Homo sapiens.

Upstream: TP53 activates (+) TRIM22 by transcription regulation [Riley 2008, PMID 18431400]
Interacts with: RERE (IP) [PMID 16713569]; USP7 (IP) [PMID 16713569]; CIC (IP) [PMID 16713569]